Organism: Escherichia coli K-12 MG1655
General function: cellular response to DNA damage stimulus

## Gene Ontology
Function: cellular response to DNA damage stimulus

Protein: Uncharacterized protein YidQ (yidQ, b3688, UniProt P0ADM4)